# CDK group

Organism: Rattus norvegicus
Source: Phospho.ELM

Substrates and sites (2):
- Cald1 (caldesmon 1): S249 HKLKQTENAFSPSRSGGRASG; S462 SMWEKGSVFSSPSASGTPNKE; T468 SVFSSPSASGTPNKETAGLKV; S491 SSRINEWLTKSPDGNKSPAPK; S497 WLTKSPDGNKSPAPKPSDLRP; S527 WEKQSVDKVTSPTKV; PMID 1986309
- Th (tyrosine hydroxylase): S8 MPTPSAPSPQPKGFRRAV; PMID 2570779
